3-acyl-sn-glycerol
==================

SwissLipids class SLM:000117143.
Abbreviation: MAG | MG
Synonyms: Monoacylglycerol
Parent class: 1(3)-acylglycerol
Formula: C4H7O4R
SMILES: OC[C@@H](O)COC([*])=O
ChEBI: CHEBI:64760
Lipid structures in the class: 51